Automatic matches of the figure's words to Homo sapiens gene names (unchecked): SOX10, KDM3A, HDAC2, KDM4C, EGR2, MSE, KDM6B, SHH, GDNF, RBP2, ME1, KDM8
Automatic matches of the figure's words to Mus musculus gene names (unchecked): Sox10, Kdm3a, Hdac2, Kdm4c, Egr2, Kdm6b, Shh, Gdnf, Ezh2, Eed, Suz12, Rbp2, Me1, Kdm8

Caption: Implications of histone methylation in Schwann cells upon peripheral nerve injury and development.(A) The Schwann cell enhancer (SCE) element of the Pou3f1 gene (also referred to as Oct6) and the myelinating Schwann cell element (MSE) of Egr2 (better known as Krox20) is tri-methylated at lysine (K) 9 of histone H3 (H3K9me3) in adult Schwann cells. (A’) One day post nerve lesion (dpl) histone demethylase complex 2 (HDAC2) recruits the transcription factor Sox10 and the histone demethylases (HDM) Kdm3a and Kdm4c to the Pou3f1 SCE element, resulting in H3K9me3 demethylation, enhancer activation and increased Pou3f1 expression. The same complex also activates Egr2 expression via the MSE enhancer 12 dpl. (B) H3K37me3 silences promoter regions of the p19Arf gene in adult Schwann cells (B’). Following nerve injury or oncogenic challenges, H3K27me3 is removed by the HDM Kdm6b, leading to increased p19Arf gene expression and activation of Schwann cell senescence via the ARF and Rb pathway, thereby preventing uncontrolled Schwann cell proliferation. (C) Similarly, H3K27-tri-methylation in promoter and gene regions blocks transcription in adult Schwann cells of many genes, which are exclusively expressed in repair Schwann cells or upon Schwann cell development (e.g., Shh or Gdnf). The di- and tri-methyaltion of H3K27 is mediated by the multi-subunit histone methyltransferase (HMT) complex Prc2, consisting of RbAP48, Suz12, Ezh2 and Eed subunits. Simultaneously, many promoters display activating H3K4me3 histone marks. H3K4me3 might be restricted to promoter regions by the HDM Rbp2, which is able to interact with Prc2. (C’) In injured nerves H3K27-tri-methylation is lost in injury-associated gene promoters and the H3K4me3 expands. A comparable situation can be introduced via experimental gene knock out of the Eed subunit of the Prc2 HMT complex (dashed box). (D) In many G2/M-cell-cycle associated genes H3K36-di-methylation increases throughout the gene body towards the 3’-end. The same distribution is reported for H3K36me3 in different cell types. Here, H3K36me3 recruits HDACs, which convey a repressive, closed chromatin state, to prevent spurious initiation of transcription from cryptic promoters. (D’) In Miz1ΔPOZ mice increased expression of the HDM Kdm8 results in demethylation of H3K36me2 and elevated expression of G2/M-associated genes. During postnatal development of control Schwann cells Kdm8 is progressively repressed (probably through Miz1), indicating that H3K36-di-methylation contributes to the silencing of G2/M-genes and the exit of Schwann cells from the cell cycle, possibly through the recruitment of Hdacs.
Paper: Schwann cell Myc-interacting zinc-finger protein 1 without pox virus and zinc finger: epigenetic implications in a peripheral neuropathy. David Fuhrmann, et al. Neural Regen Res. 2018 Sep;13(9):1534-1537. PMC6126141, F1
Pathway figure: Schwann cell Myc-interacting zinc-finger protein 1 without pox virus and zinc finger: epigenetic implications in a peripheral neuropathy.
